# NLRP6
Organism: Homo sapiens

Complexes listed under this subunit:
- NLRP6 x21 [PDB; PDB:6ncv, PDB:6ndj]